# Dimenhydrinate H1-Antihistamine Immune Response Action Pathway (SMP0175133)

Organism: Homo sapiens
Category: Metabolite Pathway / Drug Action

## Proteins
Nuclear factor NF-kappa-B p105 subunit (NFKB1, P19838); Inositol 1,4,5-trisphosphate receptor type 1 (ITPR1, Q14643); Protein kinase C alpha type (PRKCA, P17252); Voltage-dependent P/Q-type calcium channel subunit alpha-1A (CACNA1A, O00555); Voltage-dependent L-type calcium channel subunit beta-1 (CACNB1, Q02641); Voltage-dependent calcium channel subunit alpha-2/delta-2 (CACNA2D2, Q9NY47); Histamine H1 receptor (HRH1, P35367); Phospholipase

## Genes in the diagram
PRKCB, GNAQ, PLCB1

## Compounds and other labels in the diagram
Antigen; Calcium; diacylglycerol; Dimenhydrinate; Histamine; Inhibition; Inositol 1,4,5-trisphosphate; Phosphatidylinositol 4,5-bisphosphate; Protein

## Summary
Dimenhydrinate is an H1-antihistamine and medication used to prevent and treat nausea, vomiting, vertigo, and motion sickness.. H1-antihistamines interfere with the agonist action of histamine at the H1 receptor and are administered to attenuate inflammatory process in order to treat conditions such as allergic rhinitis, allergic conjunctivitis, and urticaria. H1-antihistamines act on H1 receptors in T-cells to inhibit the immune response, in blood vessels to constrict dilated blood vessels, and in smooth muscles of lungs and intestines to relax those muscles. H1-antihistamines interfere with the agonist action of histamine at the H1 receptor and are administered to attenuate inflammatory process in order to treat conditions such as allergic rhinitis, allergic conjunctivitis, and urticaria. Reducing the activity of the NF-κB immune response transcription factor through the phospholipase C and the phosphatidylinositol (PIP2) signalling pathways also decreases antigen presentation and the expression of pro-inflammatory cytokines, cell adhesion molecules, and chemotactic factors. Furthermore, lowering calcium ion concentration leads to increased mast cell stability which reduces further histamine release. First-generation antihistamines readily cross the blood-brain barrier and cause sedation and other adverse central nervous system (CNS) effects (e.g. nervousness and insomnia). Second-generation antihistamines are more selective for H1-receptors of the peripheral nervous system (PNS) and do not cross the blood-brain barrier. Consequently, these newer drugs elicit fewer adverse drug reactions.

## References
PMID 22035879, PMID 7913608, PMID 2174351, PMID 29126136, PMID 11118617, PMID 10760467, PMID 9628581, PMID 7945203, PMID 7852357, PMID 7500840, PMID 11176968, PMID 10049321, PMID 8898206, PMID 1385409, PMID 1309651, PMID 7916667, PMID 9880589, PMID 10766861